Organism: Haemophilus influenzae (strain 86-028NP)

Member: tRNA-cytidine(32) 2-sulfurtransferase, gene ttcA (NTHI1789), UniProt Q4QK81, EC 2.8.1.-
  cytidine(32) in tRNA + S-sulfanyl-L-cysteinyl-[cysteine desulfurase] + AH2 + ATP => 2-thiocytidine(32) in tRNA + L-cysteinyl-[cysteine desulfurase] + A + AMP + diphosphate + H(+) [RHEA:57048]
  Cofactors: Mg(2+), [4Fe-4S] cluster
  Location: Cytoplasm
  Evidence for the pathway: by sequence model

Pathway: tRNA modification in Haemophilus influenzae (strain 86-028NP).
